Relations of Homo sapiens PHGDH in PhosphoSitePlus, through Pathway Commons

PHGDH has its phosphorylation controlled by PRKCZ [PMID 18452278, 20166139, 20860994, 21712546, 23186163, 23312004 and 8 more].